A drug group

Class
  Antineoplastic
  DG01918  Tyrosine kinase inhibitor

Name of this drug group: Fostamatinib
KEGG drug group DG01419

Members
  D09347  Fostamatinib (USAN)
  D09348  Fostamatinib disodium (USAN); Fostamatinib sodium hydrate (JAN)  <US>

Comment
  ATC code: B02BX09
